Finding a better drug for epilepsy: The mTOR pathway as an antiepileptogenic target
Finding a better drug for epilepsy: The mTOR pathway as an antiepileptogenic target. Aristea S. Galanopoulou, et al. Epilepsia. ;53(7):1119-1130. PMC3389589, F1

The mTORC1 complex regulates the activity of downstream targets that eventually lead to enhanced translation. Cell growth, angiogenesis, transcription, ribosome biogenesis and inhibit autophagy. Its regulation is complex and only selected pathways known to be implicated in human epilepsies are seen here. TSC1 and TSC2 dimers inhibit mTORC1 activity but when mutations impair their function, diseases such as TSC or CDIIB ensue (; ; ; ). Other disorders with overactivated mTORC1 include PMSE (mutations of STRADalpha) (; ), PTENopathies (Cowden syndrome, Bannayan-Riley-Ruvalcaba syndrome and Proteus syndrome) where loss of function mutation of PTEN are seen (; ; ). Neurofibromatosis type 1, which is due to neurofibromin 1 (NF1) mutations, may also lead to overactivation of the mTOR pathway (; ). The incidence of epilepsy, including IS, in neurofibromatosis type 1 is lower than in other neurocutaneous disorders. Although it has been speculated that the association of epilepsy and neurofibromatosis 1 may be more than coincidental, there is no definite proof of a causative role of NF1 in human epilepsies [hence the (?) in the figure] (; ).

Automatic matches of the figure's words to Homo sapiens gene names (unchecked): PTEN, TSC2, RHEB, MTOR, EIF4E
